# thebaine,2-oxoglutarate:oxygen oxidoreductase (6-O-demethylating)
KEGG reaction R05126

[Equation]
Thebaine + 2-Oxoglutarate + Oxygen <=> Neopinone + Formaldehyde + Succinate + CO2

[Compounds]
* Oxygen (C00007, O2)
* CO2 (C00011, CO2)
* 2-Oxoglutarate (C00026, C5H6O5)
* Succinate (C00042, C4H6O4)
* Formaldehyde (C00067, CH2O)
* Neopinone (C06172, C18H19NO3)
* Thebaine (C06173, C19H21NO3)

[Substrate-product pairs]
* Neopinone / Thebaine (RC01994)
* Formaldehyde / Thebaine (RC02542)

[Pathways]
* Isoquinoline alkaloid biosynthesis (map00950)
* Metabolic pathways (map01100)
* Biosynthesis of secondary metabolites (map01110)

[Enzymes]
* thebaine 6-O-demethylase (EC 1.14.11.31)

[Orthologs]
* thebaine 6-O-demethylase (T6ODM, K14976)

[Cross-references]
* RHEA: 27480
